VPS13 is a lipid transfer protein involved in reticulophagy and micronucleophagy
Organism: Saccharomyces cerevisiae S288C
Type: Gene Ontology causal activity model

Activities:
1. phospholipid transfer activity, enabled by VPS13 [PMID 30093493]
   occurs in: organelle membrane contact site [PMID 27280386]
   part of: intermembrane lipid transfer (part of reticulophagy (part of cellular response to starvation)) [PMID 30093493]

2. phospholipid transfer activity, enabled by VPS13 [PMID 41213228]
   occurs in: nucleus-vacuole junction [PMID 41213228]
   part of: piecemeal microautophagy of the nucleus [PMID 41213228]
Other statements:
- VPS13 (located in late endosome) [PMID 32690699]

Gene products: VPS13